# IMPL1, myo-inositol monophosphatase like 1 (Arabidopsis thaliana)

Lipid-related gene in the LIPID MAPS Proteome Database (LMP010771). Gene ID 840007. UniProt Q94F00.

Synonyms: F28K20.15; F28K20_15; IMPL1; myo-inositol monophosphatase like 1
EC Number: 3.1.3.25
Summary: Encodes a myo-inositol monophosphatase IMPL1 (myo-Inositol monophosphatase like 1).
Catalytic Activity: Myo-inositol phosphate + H(2)O = myo-inositol + phosphate. {ECO:0000269 PubMed:19339506}.
Cofactor: Name=Mg(2+); Xref=ChEBI:CHEBI:18420; Evidence={ECO:0000250};
Function: Phosphatase acting preferentially on D-myoinositol 1- phosphate (D-Ins 1-P). {ECO:0000269 PubMed:19339506, ECO:0000269 PubMed:20960216}.
Pathway: Polyol metabolism; myo-inositol biosynthesis; myo- inositol from D-glucose 6-phosphate: step 2/2.
Similarity: Belongs to the inositol monophosphatase family. {ECO:0000305}.
Subcellular Location: Plastid, chloroplast stroma {ECO:0000269 PubMed:18431481}.
Tissue Specificity: Ubiquitous. Expressed in pistil and seed endosperm. {ECO:0000269 PubMed:20960216}.
KEGG pathways: Biosynthesis of secondary metabolites; Inositol phosphate metabolism; Metabolic pathways; Phosphatidylinositol signaling system
GO function: inositol monophosphate 1-phosphatase activity (IDA); inositol monophosphate 3-phosphatase activity (IEA); inositol monophosphate 4-phosphatase activity (IEA); metal ion binding (IEA)
GO process: dephosphorylation (IDA); inositol biosynthetic process (IEA); phosphatidylinositol phosphorylation (IEA)
GO component: chloroplast (IDA); chloroplast stroma (IDA); cytosol (IDA)
Domains: Inositol monophosphatase, conserved site; Inositol monophosphatase, metal-binding site; Inositol_monophosphatase